Functional relationship between GFAP+ (glial fibrillary acidic protein) reactive astrocytes and IBA+ (ionized calcium-binding adapter molecule) activated microglia
Reactive Glia Inflammatory Signaling Pathways and Epilepsy. Pascual Sanz, et al. Int J Mol Sci. 2020 Jun;21(11):4096. PMC7312833, F6

Functional relationship between GFAP+ (glial fibrillary acidic protein) reactive astrocytes and IBA+ (ionized calcium-binding adapter molecule) activated microglia. Reactive astrocytes produce critical components that activate microglia (e.g., CXCL10, HMGB1, Lcn2, C3, etc.). These components are recognized by specific microglial receptors (CXCR3, TLR4/RAGE, LCN2R, C3aR, respectively) that trigger signaling cascades leading to microglia activation. Microglia can also get activated by increases in the levels of ATP, reactive oxygen species (ROS), or glutamate in the medium. Activated microglia produces IL-1α, TNFα, and C1q, which transform resting astrocytes into type A1 reactive astrocytes. Therapeutic strategies to prevent this action are in red. In addition, activated microglia participates in the phagocytosis of neurons using specific receptors (e.g., TREM2—triggering receptor expressed on myeloid cells 2) that recognize specific “eat-me” signals. As a consequence of astrocyte and microglia reactivity, critical mediators in glial physiology are altered, leading to seizures. Pointed arrows indicate direction of the signaling pathway. Blunt arrows indicate inhibition.

Text mining of the figure suggests these Homo sapiens genes: CXCR3, CXCL10, TLR4, HMGB1, AR, C3, LCN2, GFAP, TREM2
